Caption: Taxol biosynthetic pathway starting from primary metabolism and including proposed intermediates, as well as metabolites which are proposed not to lead to Taxol production. MEP, methylerythritol phosphate; IPP, isopentenyl diphosphate; DMAPP, dimethylallyl diphosphate; IPPI, isopentenyl diphoshpate isomerase; GGPPS, geranylgeranyl diphosphate synthase; TS, taxadiene synthase. Figure modified from [].
Paper: Taxol biosynthesis: Identification and characterization of two acetyl CoA:taxoid-O-acetyl transferases that divert pathway flux away from Taxol production. Daniela Hampel, et al. Arch Biochem Biophys. ;487(2):91-97. PMC2748654, F1
Pathway figure: Taxol biosynthetic pathway starting from primary metabolism and including proposed intermediates, as well as metabolites which are proposed not to lead to Taxol production
